# Acetylcholinesterase (gene ACHE, UniProt P22303, HMDBP00524, locus 7q22); also called AChE

Organism: Homo sapiens
Type: enzyme
EC: 3.1.1.7
Location: Lipid-anchor; Extracellular side; Isoform H:Cell membrane; GPI- anchor
General function: Involved in carboxylesterase activity
Specific function: Terminates signal transduction at the neuromuscular junction by rapid hydrolysis of the acetylcholine released into the synaptic cleft. Role in neuronal apoptosis.
Domains: COesterase (PF00135), AChE_tetra (PF08674)

## Reactions
reaction R01026 (experimental data)

## Associated metabolites
Acetic acid; Choline; Acetylcholine; Water; Donepezil; Mefloquine (PMID 3878759); Tacrine (PMID 10024872, 10208549, 10210906, 10375753, 10513568, 11752352, 16880719, 15544504, 17218977, 15544507, 12871155, 16860785); Gallamine Triethiodide (PMID 10421444, 11920914, 1207670, 3190453, 417864, 17944454); Pyridostigmine (PMID 10366222, 10669805, 10685600, 10814558, 10869589, 11752352); Galantamine (PMID 1026294, 10606746, 10762042, 10971049, 11078030, 11752352, 12177686, 12137632, 11129124, 10971048, 12481195, 20480924, 10592235); Isoflurophate (PMID 10378121, 10898598, 11350858, 12837382, 1692236, 11752352); Pralidoxime (PMID 19519385, 14529460, 19651196, 10801325); Minaprine (PMID 18045214, 10052979); 5-O-Desmethyldonepezil (PMID 10024872, 10368299, 10466911, 10513568, 10641971, 11752352, 11893059, 20522977, 20193764); Demecarium (PMID 12641839, 11752352); Physostigmine (PMID 10368402, 10403635, 10741458, 10873710, 11141093, 11752352); Rivastigmine (PMID 10587286, 10673128, 10713582, 11078030, 11139819, 11752352, 19370562, 19470293, 18671661, 18044073, 14587496, 12636181); Edrophonium (PMID 10089512, 10103097, 10363282, 10421446, 10433700, 11752352, 19472276); Ambenonium (PMID 11330337, 1588924, 15982786, 2857786, 5833399, 13679187, 11752352); Tubocurarine (PMID 10421444, 11823003, 11920914, 1475066, 15878275); Decamethonium (PMID 1207670, 239236, 2913485, 3190453, 3345199); Ephedrine (PMID 9568379); Neostigmine (PMID 10826417, 11313435, 11819669, 12522088, 12726885, 19257799, 11752352); L-Fucose (PMID 17139284, 17016423, 10592235)

## Pathways
Cholinergic synapse (map04725); Glycerophospholipid metabolism (map00564); Phospholipid Biosynthesis (SMP00025)

## Gene Ontology
Biological process: protein tetramerization; acetylcholine catabolic process in synaptic cleft; amyloid precursor protein metabolic process; cell adhesion; cell proliferation; choline metabolic process; DNA replication; muscle organ development; negative regulation of synaptic transmission, cholinergic; neurotransmitter biosynthetic process; neurotransmitter receptor biosynthetic process; osteoblast development; phosphatidylcholine biosynthetic process; positive regulation of protein secretion; receptor internalization; regulation of axonogenesis; regulation of dendrite morphogenesis; regulation of receptor recycling; response to wounding; retina development in camera-type eye; synapse assembly
Cellular component: anchored to membrane; plasma membrane; nucleus; extracellular space; axon; cell surface; basal lamina; cell junction; dendrite; endoplasmic reticulum lumen; Golgi apparatus; neuromuscular junction; perinuclear region of cytoplasm; postsynaptic membrane; presynaptic membrane; synaptic cleft
Component: cell part; membrane
Function: hydrolase activity, acting on ester bonds; catalytic activity; hydrolase activity; carboxylesterase activity; cholinesterase activity
Molecular function: carboxylesterase activity; serine hydrolase activity; protein homodimerization activity; acetylcholine binding; acetylcholinesterase activity; beta-amyloid binding; collagen binding; laminin binding

## References
PMID 14702039, PMID 15489334, PMID 12853948, PMID 2263619, PMID 8299725, PMID 11239002, PMID 2714437, PMID 1748670, PMID 1517212, PMID 11985878, PMID 9640563, PMID 11053835, PMID 15526038, PMID 8488842